MNXR155385: Cerivastatin uptake by hepatocytes

Reaction: hydrogencarbonate (MNXM1094693) [side 1] + Cerivastatin (MNXM744665) [side 2] = hydrogencarbonate (MNXM1094693) [side 2] + Cerivastatin (MNXM744665) [side 1]
Mass and charge balanced. Transport between compartments.
Compounds:
- hydrogencarbonate (MNXM1094693; chebi:17544), CHO3, charge -1, SMILES [H]OC(=O)[O-]
- Cerivastatin (MNXM744665; biggM:crvs), C25H31FNNaO5, charge 0, SMILES COCC1=C(C2=CC=C(F)C=C2)C(/C=C/C(O)CC(O)C(=O)O[Na])=C(C(C)C)N=C1C(C)C

The same reaction in each source database:
- BiGG CRVSthc (Cerivastatin uptake by hepatocytes): Bicarbonate [extracellular] + Cerivastatin [cytosol] = Bicarbonate [cytosol] + Cerivastatin [extracellular]
